Reaction: 5-fluorodeoxyuridine-triphosphate diphosphohydrolase
KEGG reaction R11896

Equation:
5-Fluorodeoxyuridine triphosphate + H2O <=> 5-Fluorodeoxyuridine monophosphate + Diphosphate

Compounds:
H2O (C00001, H2O)
Diphosphate (C00013, H4P2O7)
5-Fluorodeoxyuridine monophosphate (C04242, C9H12FN2O8P)
5-Fluorodeoxyuridine triphosphate (C21751, C9H14FN2O14P3)

Substrate-product pairs:
5-Fluorodeoxyuridine monophosphate / 5-Fluorodeoxyuridine triphosphate (RC00002)

Pathways:
Drug metabolism - other enzymes (map00983)

Enzymes:
dUTP diphosphatase (EC 3.6.1.23)

Orthologs:
dUTP diphosphatase (dut, DUT, K01520): human DUT; budding yeast DUT1; Arabidopsis DUT1; E. coli dut
